Type: small molecule
Organism: Homo sapiens

Curated causal relations that act on it:
- PTGS1 (Prostaglandin G/H synthase 1) up-regulates the quantity of [this small molecule] by chemical modification.
  Evidence (PMID 7592599; in vitro): [14C]Arachidonate metabolism by oPGHS-1 and hPGHS-2 was examined in reactions with a series of GSP/Cox ratios (Fig. 3). The principal metabolite for both isoforms was the endoperoxide PGH2, with lesser amounts of PGF2a, PGE2, PGD2,
- PTGS2 (Prostaglandin G/H synthase 2) up-regulates the quantity of [this small molecule] by chemical modification.
  Evidence (PMID 7592599; in vitro): [14C]Arachidonate metabolism by oPGHS-1 and hPGHS-2 was examined in reactions with a series of GSP/Cox ratios (Fig. 3). The principal metabolite for both isoforms was the endoperoxide PGH2, with lesser amounts of PGF2a, PGE2, PGD2,
- prostaglandin H2(1-) (small molecule) up-regulates the quantity of [this small molecule] as its precursor.
  Evidence (PMID 7592599; in vitro): [14C]Arachidonate metabolism by oPGHS-1 and hPGHS-2 was examined in reactions with a series of GSP/Cox ratios (Fig. 3). The principal metabolite for both isoforms was the endoperoxide PGH2, with lesser amounts of PGF2a, PGE2, PGD2,

Regulated entity: prostaglandin G2(1-)
Identifier: CHEBI:82629